MicroRNAs: emerging driver of cancer perineural invasion
MicroRNAs: emerging driver of cancer perineural invasion. Mei Zhang, et al. Cell Biosci. 2021;11:117. PMC8243427, F2

Biogenesis of miRNAs. Canonical microRNA biogenesis, miRNAs formation starts with transcription, during which pri-miRNAs are generated by RNA Pol II and III. Microprocessor complex composed of Drosha and DGCR8 excises pri-miRNAs, and pre-miRNAs is produced in the nucleus. Then, the nuclear Exp5 forming complex with the Ran-GTP exports pre-miRNAs to the cytoplasm, where the pre-miRNA is cleaved by Dicer, generating a mature double-stranded miRNA duplex. Subsequently, the guide strand of the miRNA duplex is incorporated onto Ago protein complex, forming RISC to recognize and interact with the 3’-UTR of their targets. Conversely, the passenger strand is deemed non-functional and degraded once released. Drosha-independent miRNAs biogenesis, the Drosha-independent mirtron genes do not undergo Drosha cleavage but demand mRNA splicing and debranching forming a stem-loop structure analogous to the pre-miRNA synthesized in the canonical approach. The subsequent generation process of miRNAs is similar to canonical pathway. Dicer-independent miRNAs biogenesis, the Dicer-independent pathway is mainly involved in the generation of miR-451 family, which is processed by the microprocessor complex Drosha/DGCR8 in the nucleus. Then, a short pre-miRNA was generated and transported to the cytoplasm by Exp5. The pre-miR-451 is cleaved by Ago2 and trimmed by PARN engendering the mature miR-451, which integrated into Ago to constitute the functional core of RISC

Candidate Homo sapiens genes, from OCR of the figure and alias matching: DROSHA, DGCR8, RAN, AGO2, PARN
Candidate Mus musculus genes, from OCR of the figure and alias matching: Drosha, Dgcr8, Ran, Ago2, Parn
